coniferyl alcohol 9-methyl ester biosynthesis (MetaCyc pathway)

1 reaction in ModelSEED biochemistry, ordered through shared intermediates.

1. S-Adenosyl-L-methionine + Coniferol <=> S-Adenosyl-homocysteine + H+ + 9-methoxy-coniferyl alcohol
  unnamed reaction, rxn42739

Classes: Phenylpropanoid Derivative Biosynthesis; Secondary Metabolite Biosynthesis